(R)-pantothenate biosynthesis in Parvibaculum lavamentivorans (strain DS-1 / DSM 13023 / NCIMB 13966)

Class: Cofactor biosynthesis

Sub-pathway: (R)-pantoate from 3-methyl-2-oxobutanoate
Step 1 of 2: 3-methyl-2-oxobutanoate hydroxymethyltransferase, gene panB (Plav_3495), UniProt A7HYW1, EC 2.1.2.11
  (6R)-5,10-methylene-5,6,7,8-tetrahydrofolate + 3-methyl-2-oxobutanoate + H2O = 2-dehydropantoate + (6S)-5,6,7,8-tetrahydrofolate [RHEA:11824]
  Cofactors: Mg(2+)
  Location: Cytoplasm
  Evidence for the pathway: by sequence model
